Regulon: bkdR regulon
Species: Bacillus subtilis 168
Database: CoryneRegNet 7
Regulator gene: BSU_24100, transcriptional regulator

Targets (1):
Operon starting at BSU_24090
  - ptb (BSU_24090), phosphate BCFA and butyryl coenzyme A transferase: site AATATGGCCTTGCAAATGAAGGCATGCAATAATT and AATGAAGGCATGCAATAATTTGCAGAATAAACGC and GCAGAATAAACGCAAACATCTGCACGAATGTTTC, experimental (DBTBS), PMID 10094682
